UNKL (unkempt homolog (Drosophila)-like)
Signalling relations curated in SPIKE. Organism: Homo sapiens.

Interacts with: SMARCD2 (Y2H) [PMID 20148946]; RAC1 [PMID 20148946]